Reaction: D-fructose + Acceptor = a reduced two electron carrier + 5-dehydro-D-fructose
Not balanced or not checked.
Compounds:
- D-fructose (MNXM1363862; chebi:37721), C6H12O6, charge 0, SMILES OC[C@H]1OC(O)(CO)[C@@H](O)[C@@H]1O
- Acceptor (MNXM8975; keggC:C00028)
- a reduced two electron carrier (MNXM36; metacycM:Donor-H2), H4*, charge 0, SMILES [H][*]([H])([H])[H]
- 5-dehydro-D-fructose (MNXM855; chebi:17011), C6H10O6, charge 0, SMILES O=C(CO)[C@@H](O)[C@H](O)C(=O)CO

The same reaction in each source database:
- ModelSEED: C10906 + Acceptor = 5-Dehydro-D-fructose + Donor-H2

Names: fructose 5-dehydrogenase (acceptor); 5-keto-D-fructose reductase (NADP+); 5-ketofructose reductase (NADP); ATP:N-acetyl-D-glucosamine 6-phosphotransferase; D-(-)fructose:(NADP+) 5-oxidoreductase; D-fructose dehydrogenase; D-fructose:(acceptor) 5-oxidoreductase; D-fructose:NADP+ 5-oxidoreductase; D-fructose:acceptor 5-oxidoreductase; FRUCTOSE-5-DEHYDROGENASE-RXN.c; Formamide hydro-lyase; Glutathione S-transferase; N-Acetylneuraminate lyase; N-Acetylneuraminate pyruvate-lyase; N-Acetylneuraminate pyruvate-lyase (N-acetyl-D-mannosamine-forming); N-acetyl-D-glucosamine 2-epimerase; N-acetylglucosamine kinase; R-nitrile:glutathione R-transferase; [1,4-(N-Acetyl-beta-D-glucosaminyl)]n glycanohydrolase; beta-D-glucosaminide glucosaminohydrolase; bromoxynil,NADPH:oxygen oxidoreductase; cyanide hydratase; formamide dehydratase; formamide hydro-lyase; formamide hydro-lyase (cyanide-forming); fructose 5-(nicotinamide adenine dinucleotide phosphate) dehydrogenase; fructose 5-dehydrogenase; fructose 5-dehydrogenase (NADP); fructose 5-dehydrogenase (NADP+); fructose 5-dehydrogenase (NADP(+)); pentachlorophenol monooxygenase; glutathione transferase; chitinase; exo-1,4-beta-D-glucosaminidase; N-acetylneuraminate lyase; N-acylglucosamine 2-epimerase
EC numbers: 1.1.1.124 (fructose 5-dehydrogenase (NADP(+))); 1.1.99.11 (Transferred entry: 1.1.5.14); 1.14.13.50 (pentachlorophenol monooxygenase); 2.5.1.18 (glutathione transferase); 2.7.1.59 (N-acetylglucosamine kinase); 3.2.1.14 (chitinase); 3.2.1.165 (exo-1,4-beta-D-glucosaminidase); 4.1.3.3 (N-acetylneuraminate lyase); 4.2.1.66 (cyanide hydratase); 5.1.3.8 (N-acylglucosamine 2-epimerase)
Source identifiers: ModelSEED rxn19733, ModelSEED rxn42029
MetaNetX MNXR196505
